Diethylnitrosamine (part 3 of 18)
Rattus norvegicus, Comparative Toxicogenomics Database, MeSH D004052

- [Diethylnitrosamine co-treated with Thioacetamide] results in decreased expression of BDH1 mRNA (PMID 28943392)
- [Diethylnitrosamine co-treated with Clofibric Acid] affects the expression of BDH2 mRNA (PMID 17602206)
- alogliptin inhibits the reaction [[Diethylnitrosamine co-treated with Carbon Tetrachloride] results in decreased expression of BECN1 protein] (PMID 33840231)
- alogliptin promotes the reaction [taxifolin inhibits the reaction [[Diethylnitrosamine co-treated with Carbon Tetrachloride] results in decreased expression of BECN1 protein]] (PMID 33840231)
- [Diethylnitrosamine co-treated with Carbon Tetrachloride] results in decreased expression of BECN1 protein (PMID 33840231)
- taxifolin inhibits the reaction [[Diethylnitrosamine co-treated with Carbon Tetrachloride] results in decreased expression of BECN1 protein] (PMID 33840231)
- taxifolin promotes the reaction [alogliptin inhibits the reaction [[Diethylnitrosamine co-treated with Carbon Tetrachloride] results in decreased expression of BECN1 protein]] (PMID 33840231)
- [Diethylnitrosamine co-treated with Thioacetamide] results in increased expression of BEX1 mRNA (PMID 28943392)
- [Diethylnitrosamine co-treated with beta-Naphthoflavone] results in increased expression of BEX3 mRNA (PMID 18164116)
- [Diethylnitrosamine co-treated with Thioacetamide] results in increased expression of BEX3 mRNA (PMID 28943392)
- [Diethylnitrosamine co-treated with beta-Naphthoflavone] results in increased expression of BEX4 mRNA (PMID 18164116)
- [Diethylnitrosamine co-treated with caffeic acid phenethyl ester] results in decreased expression of BGN mRNA (PMID 20360939)
- [Diethylnitrosamine co-treated with beta-Naphthoflavone] results in increased expression of BHLHE41 mRNA (PMID 18164116)
- [Diethylnitrosamine co-treated with Thioacetamide] results in decreased expression of BHMT mRNA (PMID 28943392)
- [Diethylnitrosamine co-treated with Thioacetamide] results in decreased expression of BHMT2 mRNA (PMID 28943392)
- [3,4,5,4'-tetramethoxystilbene co-treated with Diethylnitrosamine co-treated with Phenobarbital] results in decreased expression of BIRC3 mRNA (PMID 27048571)
- [Diethylnitrosamine co-treated with beta-Naphthoflavone] results in increased expression of BIRC5 mRNA (PMID 18164116)
- [Diethylnitrosamine co-treated with beta-Naphthoflavone] results in increased expression of BLNK mRNA (PMID 18164116)
- [Diethylnitrosamine co-treated with Clofibric Acid] affects the expression of BLOC1S2 mRNA (PMID 17602206)
- [Diethylnitrosamine co-treated with Clofibric Acid] affects the expression of BLTP1 mRNA (PMID 17602206)
- [Diethylnitrosamine co-treated with beta-Naphthoflavone] results in decreased expression of BMAL1 mRNA (PMID 18164116)
- [indole-3-carbinol co-treated with Diethylnitrosamine co-treated with Acetylcysteine] results in decreased expression of BMAL1 mRNA (PMID 22129741)
- [Diethylnitrosamine co-treated with Clofibric Acid] affects the expression of BMP1 mRNA (PMID 17602206)
- [Diethylnitrosamine co-treated with Clofibric Acid] affects the expression of BMP2 mRNA (PMID 17602206)
- [indole-3-carbinol co-treated with Diethylnitrosamine] results in increased expression of BMP2K mRNA (PMID 22129741)
- [indole-3-carbinol co-treated with Diethylnitrosamine co-treated with Acetylcysteine] results in decreased expression of BMP5 mRNA (PMID 22129741)
- [Diethylnitrosamine co-treated with beta-Naphthoflavone] results in increased expression of BOK mRNA (PMID 18164116)
- [Diethylnitrosamine co-treated with Clofibric Acid] affects the expression of BPHL mRNA (PMID 17602206)
- [Diethylnitrosamine co-treated with beta-Naphthoflavone] results in increased expression of BSPRY mRNA (PMID 18164116)
- [Diethylnitrosamine co-treated with Clofibric Acid] affects the expression of BTF3 mRNA (PMID 17602206)
- [indole-3-carbinol co-treated with Diethylnitrosamine] results in increased expression of BTF3L4 mRNA (PMID 22129741)
- Diethylnitrosamine affects the localization of and results in increased expression of BTG2 protein (PMID 19254457)
- [Diethylnitrosamine co-treated with beta-Naphthoflavone] results in increased expression of BTG3 mRNA (PMID 18164116)
- [indole-3-carbinol co-treated with Diethylnitrosamine] results in increased expression of BTN1A1 mRNA (PMID 22129741)
- [Diethylnitrosamine co-treated with Clofibric Acid] affects the expression of C1GALT1 mRNA (PMID 17602206)
- [Diethylnitrosamine co-treated with Thioacetamide] results in increased expression of C1QA mRNA (PMID 28943392)
- [Diethylnitrosamine co-treated with Thioacetamide] results in increased expression of C1QB mRNA (PMID 28943392)
- [Diethylnitrosamine co-treated with Thioacetamide] results in decreased expression of C6 mRNA (PMID 28943392)
- [Diethylnitrosamine co-treated with Clofibric Acid] affects the expression of C7H19ORF25 mRNA (PMID 17602206)
- [Diethylnitrosamine co-treated with Thioacetamide] results in decreased expression of C8B mRNA (PMID 28943392)
- [Diethylnitrosamine co-treated with Thioacetamide] results in decreased expression of C8G mRNA (PMID 28943392)
- [Diethylnitrosamine co-treated with beta-Naphthoflavone] results in increased expression of CA2 mRNA (PMID 18164116)
- [Diethylnitrosamine co-treated with Thioacetamide] results in increased expression of CA2 mRNA (PMID 28943392)
- [Diethylnitrosamine co-treated with beta-Naphthoflavone] results in decreased expression of CA3 mRNA (PMID 18164116)
- [Diethylnitrosamine co-treated with Thioacetamide] results in decreased expression of CA3 mRNA (PMID 28943392)
- [Diethylnitrosamine co-treated with Thioacetamide] results in decreased expression of CA5A mRNA (PMID 28943392)
- [Diethylnitrosamine co-treated with beta-Naphthoflavone] results in decreased expression of CAB39L mRNA (PMID 18164116)
- [Diethylnitrosamine co-treated with caffeic acid phenethyl ester] results in decreased expression of CACNA1A mRNA (PMID 20360939)
- [indole-3-carbinol co-treated with Diethylnitrosamine co-treated with Acetylcysteine] results in decreased expression of CACNA1G mRNA (PMID 22129741)
- [Diethylnitrosamine co-treated with caffeic acid phenethyl ester] results in decreased expression of CACNA1H mRNA (PMID 20360939)
- [Diethylnitrosamine co-treated with beta-Naphthoflavone] results in increased expression of CACNA2D1 mRNA (PMID 18164116)
- [Diethylnitrosamine co-treated with beta-Naphthoflavone] results in decreased expression of CACNG5 mRNA (PMID 18164116)
- [Diethylnitrosamine co-treated with Clofibric Acid] affects the expression of CAD mRNA (PMID 17602206)
- [Diethylnitrosamine co-treated with Methylcholanthrene] results in decreased expression of CADM1 protein (PMID 21163286)
- [Diethylnitrosamine co-treated with Methylcholanthrene] results in increased methylation of CADM1 gene (PMID 21163286)
- [Diethylnitrosamine co-treated with Phenobarbital] results in decreased expression of CADPS mRNA (PMID 25374375)
- [Diethylnitrosamine co-treated with Phenobarbital] results in increased methylation of CADPS promoter (PMID 25374375)
- Dahuang Zhechong pill inhibits the reaction [Diethylnitrosamine results in increased expression of CALD1 protein] (PMID 36731809)
- Sorafenib inhibits the reaction [Diethylnitrosamine results in increased expression of CALD1 protein] (PMID 36731809)
- [Diethylnitrosamine co-treated with Clofibric Acid] affects the expression of CALM2 mRNA (PMID 17602206)
- [Diethylnitrosamine co-treated with Clofibric Acid] affects the expression of CALR mRNA (PMID 17602206)
- [Diethylnitrosamine co-treated with kojic acid co-treated with Diethylnitrosamine] results in decreased expression of CALR mRNA (PMID 18544905)
- [Diethylnitrosamine co-treated with caffeic acid phenethyl ester] results in decreased expression of CAMK2D mRNA (PMID 20360939)
- [Diethylnitrosamine co-treated with Clofibric Acid] affects the expression of CAPN10 mRNA (PMID 17602206)
- caffeic acid phenethyl ester inhibits the reaction [Diethylnitrosamine results in decreased expression of CAPN8 mRNA] (PMID 20360939)
- [Diethylnitrosamine co-treated with beta-Naphthoflavone] results in increased expression of CAR11 mRNA (PMID 18164116)
- [2-Acetylaminofluorene co-treated with Diethylnitrosamine] results in increased expression of CAR2 mRNA (PMID 16158176)
- [Diethylnitrosamine co-treated with 2-Acetylaminofluorene] results in increased expression of CAR2 mRNA (PMID 14656948)
- caffeic acid phenethyl ester inhibits the reaction [Diethylnitrosamine results in decreased expression of CAR3 mRNA] (PMID 20360939)
- [Diethylnitrosamine co-treated with caffeic acid phenethyl ester] results in decreased expression of CAR4 mRNA (PMID 20360939)
- [3,4,5,4'-tetramethoxystilbene co-treated with Diethylnitrosamine co-treated with Phenobarbital] affects the expression of CASP12 mRNA (PMID 27048571)
- [Diethylnitrosamine co-treated with Clofibric Acid] affects the expression of CASP12 mRNA (PMID 17602206)
- [Diethylnitrosamine co-treated with Thioacetamide] results in increased expression of CASP12 mRNA (PMID 23830814)
- 5,7-dimethoxyflavone promotes the reaction [Diethylnitrosamine results in increased expression of CASP3 protein] (PMID 21554863)
- alogliptin inhibits the reaction [[Diethylnitrosamine co-treated with Carbon Tetrachloride] results in decreased expression of CASP3 protein] (PMID 33840231)
- alogliptin promotes the reaction [taxifolin inhibits the reaction [[Diethylnitrosamine co-treated with Carbon Tetrachloride] results in decreased expression of CASP3 protein]] (PMID 33840231)
- [Diethylnitrosamine co-treated with Carbon Tetrachloride] results in decreased expression of CASP3 protein (PMID 33840231)
- [Diethylnitrosamine co-treated with chrysin] results in increased expression of CASP3 protein (PMID 21167192)
- [Diethylnitrosamine co-treated with lanreotide] results in increased activity of CASP3 protein (PMID 19874807)
- [Diethylnitrosamine co-treated with thiosalicylic acid] results in increased activity of CASP3 protein (PMID 19427195)
- Diethylnitrosamine promotes the reaction [[Sodium Fluoride results in increased abundance of Fluorides] which results in increased activity of CASP3 protein] (PMID 30920066)
- [ferric nitrilotriacetate co-treated with Diethylnitrosamine] results in decreased cleavage of and results in decreased expression of CASP3 protein (PMID 21907755)
- [ferric nitrilotriacetate co-treated with Diethylnitrosamine] results in decreased expression of CASP3 mRNA (PMID 21907755)
- Fluorouracil inhibits the reaction [Diethylnitrosamine results in decreased expression of CASP3 mRNA] (PMID 31129132)
- Fluorouracil inhibits the reaction [Diethylnitrosamine results in decreased expression of CASP3 protein] (PMID 31129132)
- formylchromone analog inhibits the reaction [Diethylnitrosamine results in decreased activity of CASP3 protein] (PMID 24954034)
- geraniol inhibits the reaction [[ferric nitrilotriacetate co-treated with Diethylnitrosamine] results in decreased cleavage of and results in decreased expression of CASP3 protein] (PMID 21907755)
- geraniol inhibits the reaction [[ferric nitrilotriacetate co-treated with Diethylnitrosamine] results in decreased expression of CASP3 mRNA] (PMID 21907755)
- Hesperidin promotes the reaction [Diethylnitrosamine results in increased expression of CASP3 protein] (PMID 30779474)
- morin inhibits the reaction [Diethylnitrosamine results in decreased expression of CASP3 protein] (PMID 19931519)
- neferine inhibits the reaction [Diethylnitrosamine results in decreased expression of CASP3 mRNA] (PMID 30423403)
- neferine inhibits the reaction [Diethylnitrosamine results in decreased expression of CASP3 protein] (PMID 30423403)
- Plant Oils inhibits the reaction [Diethylnitrosamine results in decreased expression of CASP3 mRNA] (PMID 22393308)
- Plant Oils inhibits the reaction [Diethylnitrosamine results in decreased expression of CASP3 protein modified form] (PMID 22393308)
- Polyphenols inhibits the reaction [Diethylnitrosamine results in increased activity of CASP3 protein] (PMID 19602430)
- [Sodium Fluoride results in increased abundance of Fluorides] promotes the reaction [Diethylnitrosamine results in increased activity of CASP3 protein] (PMID 30920066)
- taxifolin inhibits the reaction [[Diethylnitrosamine co-treated with Carbon Tetrachloride] results in decreased expression of CASP3 protein] (PMID 33840231)
- taxifolin promotes the reaction [alogliptin inhibits the reaction [[Diethylnitrosamine co-treated with Carbon Tetrachloride] results in decreased expression of CASP3 protein]] (PMID 33840231)
- thymoquinone inhibits the reaction [Diethylnitrosamine results in decreased expression of CASP3 mRNA] (PMID 35437842)
- zolmitriptan inhibits the reaction [Diethylnitrosamine results in decreased expression of CASP3 mRNA] (PMID 31129132)
- zolmitriptan inhibits the reaction [Diethylnitrosamine results in decreased expression of CASP3 protein] (PMID 31129132)
- 3,4,5,4'-tetramethoxystilbene affects the reaction [[Diethylnitrosamine co-treated with Phenobarbital] results in increased expression of CASP4 mRNA] (PMID 27048571)
- Ascorbic Acid inhibits the reaction [[kojic acid co-treated with Diethylnitrosamine] results in increased expression of CASP4 mRNA] (PMID 18544905)
- [Diethylnitrosamine co-treated with Clofibric Acid] affects the expression of CASP4 mRNA (PMID 17602206)
- [Diethylnitrosamine co-treated with Phenobarbital] results in increased expression of CASP4 mRNA (PMID 27048571)
- [kojic acid co-treated with Diethylnitrosamine] results in increased expression of CASP4 mRNA (PMID 18544905)
- [3,4,5,4'-tetramethoxystilbene co-treated with Diethylnitrosamine co-treated with Phenobarbital] affects the expression of CASP8 mRNA (PMID 27048571)
- [Ascorbic Acid co-treated with kojic acid co-treated with Diethylnitrosamine] results in decreased expression of CASP8 mRNA (PMID 18544905)
- [Diethylnitrosamine co-treated with Thioacetamide co-treated with Thioctic Acid] results in decreased expression of CASP8 mRNA (PMID 23830814)
- [Diethylnitrosamine co-treated with thiosalicylic acid] results in increased activity of CASP8 protein (PMID 19427195)
- [ferric nitrilotriacetate co-treated with Diethylnitrosamine] results in decreased cleavage of and results in decreased expression of CASP8 protein (PMID 21907755)
- [ferric nitrilotriacetate co-treated with Diethylnitrosamine] results in decreased expression of CASP8 mRNA (PMID 21907755)
- geraniol inhibits the reaction [[ferric nitrilotriacetate co-treated with Diethylnitrosamine] results in decreased cleavage of and results in decreased expression of CASP8 protein] (PMID 21907755)
- geraniol inhibits the reaction [[ferric nitrilotriacetate co-treated with Diethylnitrosamine] results in decreased expression of CASP8 mRNA] (PMID 21907755)
- [3,4,5,4'-tetramethoxystilbene co-treated with Diethylnitrosamine co-treated with Phenobarbital] affects the expression of CASP9 mRNA (PMID 27048571)
- alogliptin inhibits the reaction [[Diethylnitrosamine co-treated with Carbon Tetrachloride] results in decreased expression of CASP9 protein] (PMID 33840231)
- alogliptin promotes the reaction [taxifolin inhibits the reaction [[Diethylnitrosamine co-treated with Carbon Tetrachloride] results in decreased expression of CASP9 protein]] (PMID 33840231)
- [Diethylnitrosamine co-treated with Carbon Tetrachloride] results in decreased expression of CASP9 protein (PMID 33840231)
- [Diethylnitrosamine co-treated with Thioacetamide co-treated with Thioctic Acid] results in increased expression of CASP9 mRNA (PMID 23830814)
- [ferric nitrilotriacetate co-treated with Diethylnitrosamine] results in decreased cleavage of and results in decreased expression of CASP9 protein (PMID 21907755)
- [ferric nitrilotriacetate co-treated with Diethylnitrosamine] results in decreased expression of CASP9 mRNA (PMID 21907755)
- Fluorouracil inhibits the reaction [Diethylnitrosamine results in decreased expression of CASP9 mRNA] (PMID 31129132)
- Fluorouracil inhibits the reaction [Diethylnitrosamine results in decreased expression of CASP9 protein] (PMID 31129132)
- geraniol inhibits the reaction [[ferric nitrilotriacetate co-treated with Diethylnitrosamine] results in decreased cleavage of and results in decreased expression of CASP9 protein] (PMID 21907755)
- geraniol inhibits the reaction [[ferric nitrilotriacetate co-treated with Diethylnitrosamine] results in decreased expression of CASP9 mRNA] (PMID 21907755)
- morin inhibits the reaction [Diethylnitrosamine results in decreased expression of CASP9 protein] (PMID 19931519)
- neferine inhibits the reaction [Diethylnitrosamine results in decreased expression of CASP9 mRNA] (PMID 30423403)
- neferine inhibits the reaction [Diethylnitrosamine results in decreased expression of CASP9 protein] (PMID 30423403)
- taxifolin inhibits the reaction [[Diethylnitrosamine co-treated with Carbon Tetrachloride] results in decreased expression of CASP9 protein] (PMID 33840231)
- taxifolin promotes the reaction [alogliptin inhibits the reaction [[Diethylnitrosamine co-treated with Carbon Tetrachloride] results in decreased expression of CASP9 protein]] (PMID 33840231)
- zolmitriptan inhibits the reaction [Diethylnitrosamine results in decreased expression of CASP9 mRNA] (PMID 31129132)
- zolmitriptan inhibits the reaction [Diethylnitrosamine results in decreased expression of CASP9 protein] (PMID 31129132)
- [3,4,5,4'-tetramethoxystilbene co-treated with Diethylnitrosamine co-treated with Phenobarbital] affects the expression of CAT mRNA (PMID 27048571)
- brucine inhibits the reaction [Diethylnitrosamine results in decreased activity of CAT protein] (PMID 24060683)
- Carnitine inhibits the reaction [Diethylnitrosamine results in decreased activity of CAT protein] (PMID 19294768)
- citral inhibits the reaction [Diethylnitrosamine results in decreased expression of CAT protein] (PMID 32302048)
- [Diethylnitrosamine co-treated with 2-Acetylaminofluorene] results in decreased activity of CAT protein (PMID 17761372)
- [Diethylnitrosamine co-treated with Carbon Tetrachloride] results in decreased activity of CAT protein (PMID 29923357)
- [Diethylnitrosamine co-treated with Dietary Fats co-treated with Canrenoic Acid co-treated with isoquercitrin analog] results in increased expression of CAT mRNA (PMID 30298849)
- [Diethylnitrosamine co-treated with ferric nitrilotriacetate] results in decreased activity of CAT protein (PMID 30098279)
- [Diethylnitrosamine co-treated with kojic acid co-treated with Diethylnitrosamine] results in decreased expression of CAT mRNA (PMID 18544905)
- [Diethylnitrosamine co-treated with Phenobarbital] results in decreased activity of CAT protein (PMID 16188247, 27048571)
- [Diethylnitrosamine co-treated with Thioacetamide] results in decreased expression of CAT mRNA (PMID 28943392)
- [Diethylnitrosamine co-treated with Thioacetamide] results in decreased expression of CAT protein (PMID 28943392)
- [Fenofibrate co-treated with Diethylnitrosamine] results in increased activity of CAT protein (PMID 18253720)
- [Fenofibrate co-treated with Diethylnitrosamine] results in increased expression of CAT mRNA (PMID 18253720)
- Hesperidin inhibits the reaction [[Diethylnitrosamine co-treated with ferric nitrilotriacetate] results in decreased activity of CAT protein] (PMID 30098279)
- Hesperidin inhibits the reaction [Diethylnitrosamine results in decreased activity of CAT protein] (PMID 30779474)
- neferine inhibits the reaction [Diethylnitrosamine results in decreased activity of CAT protein] (PMID 30423403)
- [Phenobarbital co-treated with Diethylnitrosamine] results in decreased expression of CAT protein (PMID 20935162)
- Plant Extracts inhibits the reaction [[Diethylnitrosamine co-treated with Carbon Tetrachloride] results in decreased activity of CAT protein] (PMID 29923357)
- Plant Extracts inhibits the reaction [[Diethylnitrosamine co-treated with Phenobarbital] results in decreased activity of CAT protein] (PMID 16188247)
- Plant Extracts inhibits the reaction [Diethylnitrosamine results in decreased activity of CAT protein] (PMID 28804948)
- Plant Oils inhibits the reaction [Diethylnitrosamine affects the activity of CAT protein] (PMID 22393308)
- Quercetin inhibits the reaction [Diethylnitrosamine results in decreased activity of CAT protein] (PMID 19115120)
- Silymarin inhibits the reaction [[Diethylnitrosamine co-treated with Carbon Tetrachloride] results in decreased activity of CAT protein] (PMID 29923357)
- [Sodium Fluoride results in increased abundance of Fluorides] promotes the reaction [Diethylnitrosamine results in decreased activity of CAT protein] (PMID 30920066)
- thymoquinone inhibits the reaction [[Diethylnitrosamine co-treated with Carbon Tetrachloride] results in decreased activity of CAT protein] (PMID 29923357)
- thymoquinone inhibits the reaction [Diethylnitrosamine results in decreased activity of CAT protein] (PMID 35437842)
- thymoquinone inhibits the reaction [Diethylnitrosamine results in decreased expression of CAT mRNA] (PMID 20972371)
- Vitamin E inhibits the reaction [Diethylnitrosamine results in decreased activity of CAT protein] (PMID 16144695)
- [Diethylnitrosamine co-treated with beta-Naphthoflavone] results in increased expression of CAV mRNA (PMID 18164116)
- [Diethylnitrosamine co-treated with 2-Acetylaminofluorene] results in increased expression of CAVIN3 mRNA (PMID 14656948)
- [Diethylnitrosamine co-treated with beta-Naphthoflavone] results in increased expression of CBLC mRNA (PMID 18164116)
- [Diethylnitrosamine co-treated with Clofibric Acid] affects the expression of CBS mRNA (PMID 17602206)
- [Diethylnitrosamine co-treated with Thioacetamide] results in decreased expression of CBS mRNA (PMID 28943392)
- [Diethylnitrosamine co-treated with Clofibric Acid] affects the expression of CBX6 mRNA (PMID 17602206)
- [indole-3-carbinol co-treated with Diethylnitrosamine] results in increased expression of CCDC121 mRNA (PMID 22129741)
- [indole-3-carbinol co-treated with Diethylnitrosamine] results in increased expression of CCDC158 mRNA (PMID 22129741)
- [Diethylnitrosamine co-treated with Clofibric Acid] affects the expression of CCDC80 mRNA (PMID 17602206)
- [Diethylnitrosamine co-treated with beta-Naphthoflavone] results in increased expression of CCKBR mRNA (PMID 18164116)
- [indole-3-carbinol co-treated with Diethylnitrosamine co-treated with Acetylcysteine] results in decreased expression of CCL11 mRNA (PMID 22129741)
- [Copper co-treated with Diethylnitrosamine] results in increased expression of CCL2 mRNA (PMID 20302851)
- [Diethylnitrosamine co-treated with beta-Naphthoflavone] results in increased expression of CCL2 mRNA (PMID 21295105)
- [Iron co-treated with Diethylnitrosamine] results in increased expression of CCL2 mRNA (PMID 20302851)
- Iron promotes the reaction [[Copper co-treated with Diethylnitrosamine] results in increased expression of CCL2 mRNA] (PMID 20302851)
- isoquercitrin inhibits the reaction [[Diethylnitrosamine co-treated with beta-Naphthoflavone] results in increased expression of CCL2 mRNA] (PMID 21295105)
- [Diethylnitrosamine co-treated with beta-Naphthoflavone] results in increased expression of CCL21B mRNA (PMID 18164116)
- [Diethylnitrosamine co-treated with Thioacetamide] results in increased expression of CCL21B mRNA (PMID 28943392)
- [Diethylnitrosamine co-treated with caffeic acid phenethyl ester] results in decreased expression of CCL5 mRNA (PMID 20360939)
- [Diethylnitrosamine co-treated with beta-Naphthoflavone] results in decreased expression of CCL6 mRNA (PMID 18164116)
- [Diethylnitrosamine co-treated with Clofibric Acid] affects the expression of CCL6 mRNA (PMID 17602206)
- [Diethylnitrosamine co-treated with beta-Naphthoflavone] results in increased expression of CCN1 mRNA (PMID 18164116)
- [Diethylnitrosamine co-treated with beta-Naphthoflavone] results in increased expression of CCN2 mRNA (PMID 18164116)
- [Diethylnitrosamine co-treated with beta-Naphthoflavone] results in increased expression of CCN5 mRNA (PMID 18164116)
- [Diethylnitrosamine co-treated with beta-Naphthoflavone] results in increased expression of CCNA2 mRNA (PMID 18164116)
- [indole-3-carbinol co-treated with Diethylnitrosamine] results in increased expression of CCNA2 mRNA (PMID 22129741)
- [Diethylnitrosamine co-treated with beta-Naphthoflavone] results in increased expression of CCNB1 mRNA (PMID 18164116)
- [Diethylnitrosamine co-treated with malachite green] results in increased expression of CCNB1 mRNA (PMID 12616621)
- [Diethylnitrosamine co-treated with malachite green] results in increased expression of CCNB1 protein (PMID 12616621)
- [Diethylnitrosamine co-treated with metanil yellow] results in increased expression of CCNB1 mRNA (PMID 12616621)
- [Diethylnitrosamine co-treated with metanil yellow] results in increased expression of CCNB1 protein (PMID 12616621)
- [indole-3-carbinol co-treated with Diethylnitrosamine] results in increased expression of CCNB1 mRNA (PMID 22129741)
- 5,7-dimethoxyflavone inhibits the reaction [Diethylnitrosamine results in increased expression of CCND1 mRNA] (PMID 21554863)
- 5,7-dimethoxyflavone inhibits the reaction [Diethylnitrosamine results in increased expression of CCND1 protein] (PMID 21554863)
- [Dietary Fats co-treated with Diethylnitrosamine] results in increased expression of CCND1 protein (PMID 19551842)
- [Diethylnitrosamine co-treated with 2-Acetylaminofluorene] results in increased expression of CCND1 mRNA (PMID 14633663)
- [Diethylnitrosamine co-treated with kojic acid] results in decreased expression of CCND1 mRNA (PMID 18544905)
- [Diethylnitrosamine co-treated with malachite green] results in increased expression of CCND1 mRNA (PMID 12616621)
- [Diethylnitrosamine co-treated with malachite green] results in increased expression of CCND1 protein (PMID 12616621)
- [Diethylnitrosamine co-treated with metanil yellow] results in increased expression of CCND1 mRNA (PMID 12616621)
- [Diethylnitrosamine co-treated with metanil yellow] results in increased expression of CCND1 protein (PMID 12616621)
- [Diethylnitrosamine co-treated with Phenobarbital] results in increased expression of CCND1 mRNA (PMID 25374375)
- [Diethylnitrosamine co-treated with Phenobarbital] results in increased methylation of CCND1 promoter (PMID 25374375)
- [Fenofibrate co-treated with Diethylnitrosamine] results in increased expression of CCND1 mRNA (PMID 18253720)
- IFNA1 protein inhibits the reaction [[Diethylnitrosamine co-treated with 2-Acetylaminofluorene] results in increased expression of CCND1 mRNA] (PMID 14633663)
- Lycopene inhibits the reaction [[Dietary Fats co-treated with Diethylnitrosamine] results in increased expression of CCND1 protein] (PMID 19551842)
- malachite green promotes the reaction [Diethylnitrosamine results in increased expression of CCND1 protein] (PMID 10906429)
- metanil yellow promotes the reaction [Diethylnitrosamine results in increased expression of CCND1 protein] (PMID 10906429)
- Orphenadrine promotes the reaction [Diethylnitrosamine results in increased expression of CCND1 mRNA] (PMID 23665939)
- Phenobarbital promotes the reaction [Diethylnitrosamine results in increased expression of CCND1 protein] (PMID 10906429)
- Plant Extracts inhibits the reaction [[Dietary Fats co-treated with Diethylnitrosamine] results in increased expression of CCND1 protein] (PMID 19551842)
- thymoquinone inhibits the reaction [Diethylnitrosamine results in increased expression of CCND1 protein] (PMID 24012840)
- [Diethylnitrosamine co-treated with 2-Acetylaminofluorene] results in increased expression of CCNE1 mRNA (PMID 14633663)
- IFNA1 protein inhibits the reaction [[Diethylnitrosamine co-treated with 2-Acetylaminofluorene] results in increased expression of CCNE1 mRNA] (PMID 14633663)
- malachite green promotes the reaction [Diethylnitrosamine results in increased expression of CCNE1 protein] (PMID 10906429)
- metanil yellow promotes the reaction [Diethylnitrosamine results in increased expression of CCNE1 protein] (PMID 10906429)
- Phenobarbital promotes the reaction [Diethylnitrosamine results in increased expression of CCNE1 protein] (PMID 10906429)
- thymoquinone inhibits the reaction [Diethylnitrosamine results in increased expression of CCNE1 protein] (PMID 24012840)
- [indole-3-carbinol co-treated with Diethylnitrosamine co-treated with Acetylcysteine] results in decreased expression of CCNE2 mRNA (PMID 22129741)
- [Ascorbic Acid co-treated with kojic acid co-treated with Diethylnitrosamine] results in increased expression of CCNG1 mRNA (PMID 18544905)
- [Diethylnitrosamine co-treated with Clofibric Acid] affects the expression of CCNH mRNA (PMID 17602206)
- [Diethylnitrosamine co-treated with Clofibric Acid] affects the expression of CCS mRNA (PMID 17602206)
- [Diethylnitrosamine co-treated with Clofibric Acid] affects the expression of CCT2 mRNA (PMID 17602206)
- [Diethylnitrosamine co-treated with beta-Naphthoflavone] results in increased expression of CCT3 mRNA (PMID 18164116)
- [Diethylnitrosamine co-treated with Clofibric Acid] affects the expression of CCT3 mRNA (PMID 17602206)
